Causal activity model. Organism: Mus musculus.

1. receptor ligand activity, enabled by Btc [direct assay: PMID 21897861]
   occurs in: extracellular region [PMID 21897861]
   part of: ERBB2-EGFR signaling pathway [PMID 21897861]
   directly positively regulates (+) step 2 (Egfr transmembrane receptor protein tyrosine kinase activity) [direct assay: PMID 21897861]
2. transmembrane receptor protein tyrosine kinase activity, enabled by Egfr [direct assay: PMID 21897861]
   occurs in: plasma membrane [PMID 21897861]
   part of: ERBB2-EGFR signaling pathway [PMID 21897861]
   directly positively regulates (+) step 3 (Erbb2 protein tyrosine kinase activity) [direct assay: PMID 21897861]
3. protein tyrosine kinase activity, enabled by Erbb2 [direct assay: PMID 21897861]
   occurs in: plasma membrane [PMID 21897861]
   part of: ERBB2-EGFR signaling pathway [PMID 21897861]

Gene products: Btc, Egfr, Erbb2

Model: ERBB2-EGFR signaling pathway 6 (Mouse)
Sourced from: gomodel:R-HSA-1227986